Mathematical Model of the Cell Division Cycle of Fission Yeast (CellML model)

Publication: PMID 12779461

This is the original unchecked version of the model imported from the previous CellML model repository, 24-Jan-2006.
During mitotic cell division, eukaryotic cells will replicate their DNA during the S-phase of the cell cycle, and then divide during the M-phase. S and M phases are temporally separated by gaps, G1 and G2 phases. These discrete phases of the cell cycle are carefully regulated by specific proteins:
In order to ensure that DNA replication only occurs once per cell cycle, cyclin-dependent protein kinases (CDKs) control the activity of licensing factors, which in turn bind to the DNA and prime the origins of replication. The CDKs ensure that this only occurs once per cycle.
It is also important that the cell doesn't begin to divide until DNA replication is complete. Chromosome alignment during the early M phase is required for the activation of the anaphase-promoting complex (APC). In turn, this initiates the degradation of an inhibitor of chromatid separation. APC also mediates the break down of mitotic cyclins, thereby destroying CDK activities and allowing licensing factors to accumulate and origins to be primed for replication.
Thirdly, the cell must coordinate its DNA replication and division cycle with cell growth. In order to maintain a certain cell size, the cell must reach a critical mass before it divides.
The majority of dividing eukaryotic cells fulfill these three criteria. However, budding yeast are unusual in that they divide asymmetrically. At the Start of the cell cycle, a bud emerges from the mother cell. S and M phases are completed before the bud can grow as large as the mother cell and consequently, budding produces a large mother cell and a small daughter cell. Following division the daughter cell enters an extended G1 phase during which it has to grow to a critical size before it can produce a bud itself. A second anomaly of yeast budding is that the cells pass through the S and M phases of the cell cycle without their chromatin condensing into discrete chromosomes. In addition, DNA replication does not have to be complete before the cell passes into the M-phase of division.
It has been suggested that the budding yeast cycle is an alternation between two self-maintaining states:
the G1 state in which APC is active, CDK activity is low, and origins are licensed; and
the S/M state in which the APC is inactive, CDK activity is high, and origins are fired and incapable of firing again.
The G1 state is self-reinforcing because APC destroys S-phase and M-phase cyclins. The S/M state is self-reinforcing because CDKs inactivate APC.
The molecular mechanisms underlying the cell cycle have been schematically summarised in below. In turn, the reactions dipicted in this diagram have been converted into a series of differential and algebraic equations. The model has been described here in CellML (the raw CellML description of the Novak and Pataki 2001 model can be downloaded in various formats as described in ).
The complete original paper reference is cited below:
Mathematical model of the cell division cycle of fission yeast, Bela Novak, and Zsuzsa Pataki, 2001, CHAOS , 11, 277-286. (A PDF version of the article is available to subscribers on the CHAOS website.) PubMed ID: 12779461
Using bifuraction analysis of the model's equations, the authors describe the unusual features of the fission yeast cell cycle.

Component Cdc13T
  values: k1 = 0.03 first order rate constant
  d(Cdc13T)/dtime = k1 * M - (k2_ + k2__ * Ste9 + k2___ * Slp1) * Cdc13T
Component preMPF
  values: kwee_ = 0.15 first order rate constant, kwee__ = 1.3 first order rate constant, Vawee = 0.25 first order rate constant, Viwee = 1 first order rate constant, Jawee = 0.01, Jiwee = 0.01, k25_ = 0.05 first order rate constant, k25__ = 5 first order rate constant, Va25 = 1 first order rate constant, Vi25 = 0.25 first order rate constant, Ja25 = 0.01, Ji25 = 0.01
  d(preMPF)/dtime = kwee * (Cdc13T - preMPF) - (k25 * preMPF + (k2_ + k2__ * Ste9 + k2___ * Slp1) * preMPF)
  kwee = kwee_ + (kwee__ - kwee_) * G * Vawee * Viwee * MPF * Jawee * Jiwee
  k25 = k25_ + (k25__ - k25_) * G * Va25 * MPF * Vi25 * Ja25 * Ji25
Component Ste9
  values: k3_ = 1 first order rate constant, k3__ = 10 first order rate constant, k4 = 35 first order rate constant, k4_ = 2 first order rate constant, J3 = 0.01, J4 = 0.01
  d(Ste9)/dtime = (k3_ + k3__ * Slp1) * (1 - Ste9) / (J3 + 1 - Ste9) - (k4_ * SK + k4 * MPF) * Ste9 / (J4 + Ste9)
Component Slp1T
  values: k5_ = 0.005 first order rate constant, k5__ = 0.3 first order rate constant, J5 = 0.3
  d(Slp1T)/dtime = k5_ + k5__ * MPF^4 / (J5^4 + MPF^4) - k6 * Slp1T
Component Slp1
  values: k7 = 1 first order rate constant, k8 = 0.25 first order rate constant, J7 = 0.001, J8 = 0.001
  d(Slp1)/dtime = k7 * IEP * (Slp1T - Slp1) / (J7 + Slp1T - Slp1) - (k8 * Slp1 / (J8 + Slp1) + k6 * Slp1)
Component IEP
  values: k9 = 0.1 first order rate constant, k10 = 0.04 first order rate constant, J9 = 0.01, J10 = 0.01
  d(IEP)/dtime = k9 * MPF * (1 - IEP) / (J9 + 1 - IEP) - k10 * IEP / (J10 + IEP)
Component Rum1T
  values: k11 = 0.1 first order rate constant, k12 = 0.01 first order rate constant, k12_ = 1 first order rate constant, k12__ = 3 first order rate constant
  d(Rum1T)/dtime = k11 - (k12 + k12_ * SK + k12__ * MPF) * Rum1T
Component SK
  values: k13 = 0.1 first order rate constant, k14 = 0.1 first order rate constant
  d(SK)/dtime = k13 * TF - k14 * SK
Component M
  values: mu = 0.005 first order rate constant
  d(M)/dtime = mu * M
Component Trimer
  values: Kdiss = 0.001
  Trimer = 2 * Cdc13T * Rum1T / (sum + (sum^2 - 4 * Cdc13T * Rum1T)^0.5)
  sum = Cdc13T + Rum1T + Kdiss
Component MPF
  MPF = (Cdc13T - preMPF) * (Cdc13T - Trimer) / Cdc13T
Component TF
  values: k15 = 1.5 first order rate constant, k16_ = 1 first order rate constant, k16__ = 2 first order rate constant, J15 = 0.01, J16 = 0.01
  TF = G * (k15 * M * k16_ + k16__ * MPF * J15 * J16)
Component G
  G = 2 * a * d / (b - a + b * c + a * d + ((b - a + b * c + a * d)^2 - 4 * a * d * (b - a))^0.5)
Component kinetic_parameters
  values: k2_ = 0.03 first order rate constant, k2__ = 1 first order rate constant, k2___ = 0.1 first order rate constant, k6 = 0.1 first order rate constant